Pathway: peptidoglycan biosynthesis
Organism: Caulobacter vibrioides (strain ATCC 19089 / CIP 103742 / CB 15) (Caulobacter crescentus)

Class: Cell wall biogenesis

Member: D-alanine--D-alanine ligase, gene ddl (CC_2543), UniProt Q9A5A9, EC 6.3.2.4
  2 D-alanine + ATP = D-alanyl-D-alanine + ADP + phosphate + H(+) [RHEA:11224]
  Cofactors: Mg(2+), Mn(2+)
  Location: Cytoplasm
  Evidence for the pathway: by sequence model
Member: Biosynthetic peptidoglycan transglycosylase, gene mtgA (CC_0325), UniProt Q9ABA6, EC 2.4.99.28
  [GlcNAc-(1->4)-Mur2Ac(oyl-L-Ala-gamma-D-Glu-L-Lys-D-Ala-D-Ala)](n)-di-trans,octa-cis-undecaprenyl diphosphate + beta-D-GlcNAc-(1->4)-Mur2Ac(oyl-L-Ala-gamma-D-Glu-L-Lys-D-Ala-D-Ala)-di-trans,octa-cis-undecaprenyl diphosphate = [GlcNAc-(1->4)-Mur2Ac(oyl-L-Ala-gamma-D-Glu-L-Lys-D-Ala-D-Ala)](n+1)-di-trans,octa-cis-undecaprenyl diphosphate + di-trans,octa-cis-undecaprenyl diphosphate + H(+) [RHEA:23708]
  Location: Cell inner membrane; Single-pass membrane protein
  Evidence for the pathway: by sequence model
Member: UDP-N-acetylglucosamine 1-carboxyvinyltransferase, gene murA (CC_2350), UniProt Q9A5U7, EC 2.5.1.7
  phosphoenolpyruvate + UDP-N-acetyl-alpha-D-glucosamine = UDP-N-acetyl-3-O-(1-carboxyvinyl)-alpha-D-glucosamine + phosphate [RHEA:18681]
  Location: Cytoplasm
  Function: Cell wall formation. Adds enolpyruvyl to UDP-N-acetylglucosamine.
  Evidence for the pathway: by sequence model
Member: UDP-N-acetylenolpyruvoylglucosamine reductase, gene murB (CC_2545), UniProt Q9A5A7, EC 1.3.1.98
  UDP-N-acetyl-alpha-D-muramate + NADP(+) = UDP-N-acetyl-3-O-(1-carboxyvinyl)-alpha-D-glucosamine + NADPH + H(+) [RHEA:12248]
  Cofactors: FAD
  Location: Cytoplasm
  Evidence for the pathway: by sequence model
Member: UDP-N-acetylmuramate--L-alanine ligase, gene murC (CC_2546), UniProt Q9A5A6, EC 6.3.2.8
  UDP-N-acetyl-alpha-D-muramate + L-alanine + ATP = UDP-N-acetyl-alpha-D-muramoyl-L-alanine + ADP + phosphate + H(+) [RHEA:23372]
  Location: Cytoplasm
  Evidence for the pathway: by sequence model
Member: UDP-N-acetylmuramoylalanine--D-glutamate ligase, gene murD (CC_2556), UniProt Q9A597, EC 6.3.2.9
  UDP-N-acetyl-alpha-D-muramoyl-L-alanine + D-glutamate + ATP = UDP-N-acetyl-alpha-D-muramoyl-L-alanyl-D-glutamate + ADP + phosphate + H(+) [RHEA:16429]
  Location: Cytoplasm
  Evidence for the pathway: by sequence model
Member: UDP-N-acetylmuramoyl-L-alanyl-D-glutamate--2,6-diaminopimelate ligase, gene murE (CC_2559), UniProt Q9A595, EC 6.3.2.13
  UDP-N-acetyl-alpha-D-muramoyl-L-alanyl-D-glutamate + meso-2,6-diaminopimelate + ATP = UDP-N-acetyl-alpha-D-muramoyl-L-alanyl-gamma-D-glutamyl-meso-2,6-diaminopimelate + ADP + phosphate + H(+) [RHEA:23676]
  Cofactors: Mg(2+)
  Location: Cytoplasm
  Function: Catalyzes the addition of meso-diaminopimelic acid to the nucleotide precursor UDP-N-acetylmuramoyl-L-alanyl-D-glutamate (UMAG) in the biosynthesis of bacterial cell-wall peptidoglycan.
  Evidence for the pathway: by sequence model
Member: UDP-N-acetylglucosamine--N-acetylmuramyl-(pentapeptide) pyrophosphoryl-undecaprenol N-acetylglucosamine transferase, gene murG (CC_2551), UniProt Q9A5A1, EC 2.4.1.227
  di-trans,octa-cis-undecaprenyl diphospho-N-acetyl-alpha-D-muramoyl-L-alanyl-D-glutamyl-meso-2,6-diaminopimeloyl-D-alanyl-D-alanine + UDP-N-acetyl-alpha-D-glucosamine = di-trans,octa-cis-undecaprenyl diphospho-[N-acetyl-alpha-D-glucosaminyl-(1->4)]-N-acetyl-alpha-D-muramoyl-L-alanyl-D-glutamyl-meso-2,6-diaminopimeloyl-D-alanyl-D-alanine + UDP + H(+) [RHEA:31227]
  Location: Cell inner membrane; Peripheral membrane protein; Cytoplasmic side
  Function: Cell wall formation. Catalyzes the transfer of a GlcNAc subunit on undecaprenyl-pyrophosphoryl-MurNAc-pentapeptide (lipid intermediate I) to form undecaprenyl-pyrophosphoryl-MurNAc-(pentapeptide)GlcNAc (lipid intermediate II).
  Evidence for the pathway: by sequence model
